A compound

Properties
- Formula: C30H28O12
- Exact mass: 580.1581
- Mol weight: 580.53

Name of this compound: Gambiriin A3
KEGG compound C17774

Cross-references
- PubChem: 96024093
- KNApSAcK: C00008929
- NIKKAJI: J2.360.344F
